Silicon Dioxide
Danio rerio, Comparative Toxicogenomics Database, MeSH D012822

Silicon Dioxide results in increased expression of mRNA:
- f2r, f3b, fga, fgb, il6st, jak1 (PMID 26943738)
- stat3 (PMID 29658397)

Silicon Dioxide results in increased expression of protein:
- f2r, f3b, il6st, jak1, stat3 (PMID 29658397)

Silicon Dioxide results in decreased expression of mRNA:
- mir7147 (PMID 28711009)

Interactions in context:
- IL6ST promotes the reaction [Silicon Dioxide results in increased expression of F3B mRNA] (PMID 29658397)
- IL6ST promotes the reaction [Silicon Dioxide results in increased expression of JAK1 mRNA] (PMID 29658397)

Effects on cell and tissue processes:
- Silicon Dioxide results in increased cell aggregation, in Embryo, Nonmammalian, Erythrocytes (PMID 26943738)
- Silicon Dioxide results in increased negative regulation of blood circulation, in Blood Vessels, Endothelial Cells (PMID 29658397)
- Silicon Dioxide results in increased positive regulation of cell death, in Blood Vessels, Endothelial Cells (PMID 29658397)
- [Silicon Dioxide co-treated with Benzo(a)pyrene] results in increased positive regulation of neutrophil activation, in Embryo, Nonmammalian (PMID 26943738)
- Silicon Dioxide results in increased positive regulation of neutrophil chemotaxis, in Body Regions (PMID 29658397)
